Chlorpyrifos
Brachionus koreanus, Comparative Toxicogenomics Database, MeSH D004390

Effects on cell and tissue processes:
- [Chlorpyrifos results in increased positive regulation of transporter activity] which results in increased ABC-type xenobiotic transporter activity, in Body Regions (PMID 29306793)
- Verapamil inhibits the reaction [[Chlorpyrifos results in increased positive regulation of transporter activity] which results in increased ABC-type xenobiotic transporter activity], in Body Regions (PMID 29306793)
- verlukast inhibits the reaction [[Chlorpyrifos results in increased positive regulation of transporter activity] which results in increased ABC-type xenobiotic transporter activity], in Body Regions (PMID 29306793)
- Chlorpyrifos results in increased cellular response to toxic substance, in Tissues (PMID 26496856)
- Chlorpyrifos results in increased multicellular organism aging, in Tissues (PMID 26496856)
- Chlorpyrifos results in decreased multicellular organism reproduction, in Body Regions (PMID 26496856)
- [Chlorpyrifos co-treated with Verapamil] results in decreased multi-organism reproductive process (PMID 29306793)
- [Chlorpyrifos co-treated with verlukast] results in decreased multi-organism reproductive process (PMID 29306793)
- Chlorpyrifos results in increased negative regulation of multicellular organism growth, in Body Regions (PMID 26496856)
- Chlorpyrifos results in increased positive regulation of cellular defense response, in Tissues (PMID 26496856)
- Chlorpyrifos results in increased positive regulation of transporter activity, in Body Regions (PMID 29306793)
- Verapamil inhibits the reaction [Chlorpyrifos results in increased positive regulation of transporter activity], in Body Regions (PMID 29306793)
- verlukast inhibits the reaction [Chlorpyrifos results in increased positive regulation of transporter activity], in Body Regions (PMID 29306793)
